Stemod-13(17)-ene (cpd19492) in ModelSEED biochemistry

formula C20H32, charge 0, mass 272.0; SMILES C=C1CC[C@@]23C[C@@H]1C[C@@H]2CC[C@H]1C(C)(C)CCC[C@@]13C; InChIKey GNNRCBBKCVNPSC-VDWQKOAOSA-N

Synonyms: (4aS,6aS,8S,11aR,11bS)-4,4,11b-trimethyl-9-methylenetetradecahydro-8,11a-methanocyclohepta[a]naphthalene; (4aS,6aS,8S,11aR,11bS)-4,4,11b-trimethyl-9-methylidenetetradecahydro-8,11a-methanocyclohepta[a]naphthalene; 9beta-stemod-13(17)-ene; exo-stemodene; syn-stemod-13(17)-ene; syn-stemodene

KEGG C18224; MetaCyc CPD-9907; ChEBI 50068

Formed in:
- syn-Copalyl diphosphate <=> PPi + Stemod-13(17)-ene (rxn15981, EC 4.2.3.34)
Consumed in:
- 3 NADPH + 3 O2 + 2 H+ + Stemod-13(17)-ene => 4 H2O + 3 NADP + syn-Stemoden-19-oate (rxn16759, EC 1.14.13.144)
- 3 O2 + Stemod-13(17)-ene + 3 Reduced flavin <=> 4 H2O + 4 H+ + 3 Flavin + syn-Stemoden-19-oate (rxn41996, EC 1.14.14.111)
- O2 + Stemod-13(17)-ene + Reduced flavin <=> H2O + H+ + Flavin + 9beta-stemod-13(17)-en-19-ol (rxn47703)